Reaction: N-Formyl-Met-Leu (MNXM168544) + H2O (WATER) = formate (MNXM39) + Met-Leu (MNXM732131)
Not balanced or not checked.

The same reaction in each source database:
- SABIO-RK: H2O + N-Formyl-Met-Leu = Formate + Met-Leu

Names: peptide deformylase
EC numbers: 3.5.1.88 (peptide deformylase)
Source identifiers: SABIO-RK 12647
MetaNetX MNXR131420
